A KEGG ortholog group

## Functional classification
- KEGG Orthology (KO) > Brite Hierarchies > Protein families: signaling and cellular processes > Proteoglycans
- Proteoglycans > Extracellular matrix (ECM) proteoglycans > Small leucine-rich proteoglycan (SLRP) family > class II

This ortholog is osteomodulin.
KEGG ortholog K08124
Symbol: OMD

## Genes in model organisms
- Homo sapiens (human): OMD
- Mus musculus (house mouse): Omd
- Rattus norvegicus (rat): Omd
- Danio rerio (zebrafish): omd
